MNXR101523: Monogalatcosyldiacylglycerol 16-carbon delta4-desaturase (18:1(9Z)/16:4(4Z,7Z,10Z,13Z))

Reaction: Monogalactosyldiacylglycerol (1-(9Z)-octadecenoyl,2-(7Z,10Z,13Z)-hexadecatrienoyl, 18:1(9Z)/16:3(7Z,10Z,13Z)) + an oxidized ferredoxin [iron-sulfur] cluster + O2 + 4 NADPH = Monogalactosyldiacylglycerol (1-(9Z)-octadecenoyl,2-(4Z,7Z,10Z,13Z)-hexadecatetraenoyl, 18:1(9Z)/16:4(4Z,7Z,10Z,13Z)) + a reduced ferredoxin [iron-sulfur] cluster + 4 NADP(+) + 2 H2O
Not balanced or not checked.
Compounds:
- Monogalactosyldiacylglycerol (1-(9Z)-octadecenoyl,2-(7Z,10Z,13Z)-hexadecatrienoyl, 18:1(9Z)/16:3(7Z,10Z,13Z)) (MNXM147158; biggM:mgdg1819Z1637Z10Z13Z)
- an oxidized ferredoxin [iron-sulfur] cluster (MNXM178; metacycM:Oxidized-ferredoxins), Fe2S2*8, charge 2, SMILES [*][*][Fe+3]1([*][*])[S-2][Fe+3]([*][*])([*][*])[S-2]1
- O2 (MNXM735438; chebi:15379), O2, charge 0, SMILES O=O
- NADPH (MNXM738702; chebi:57783), C21H26N7O17P3, charge -4, SMILES NC(=O)C1=CN([C@@H]2O[C@H](COP(=O)([O-])OP(=O)([O-])OC[C@H]3O[C@@H](N4C=NC5=C4N=CN=C5N)[C@H](OP(=O)([O-])[O-])[C@@H]3O)[C@@H](O)[C@H]2O)C=CC1
- Monogalactosyldiacylglycerol (1-(9Z)-octadecenoyl,2-(4Z,7Z,10Z,13Z)-hexadecatetraenoyl, 18:1(9Z)/16:4(4Z,7Z,10Z,13Z)) (MNXM148359; biggM:mgdg1819Z1644Z7Z10Z13Z)
- a reduced ferredoxin [iron-sulfur] cluster (MNXM169; metacycM:Reduced-ferredoxins), Fe2S2*8, charge 1, SMILES [*][*][Fe+2]1([*][*])[S-2][Fe+3]([*][*])([*][*])[S-2]1
- NADP(+) (MNXM5; chebi:58349), C21H25N7O17P3, charge -3, SMILES NC(=O)C1=CC=C[N+]([C@@H]2O[C@H](COP(=O)([O-])OP(=O)([O-])OC[C@H]3O[C@@H](N4C=NC5=C4N=CN=C5N)[C@H](OP(=O)([O-])[O-])[C@@H]3O)[C@@H](O)[C@H]2O)=C1
- H2O (WATER; mnx:WATER), H2O, charge 0, SMILES [H]O[H]

The same reaction in each source database:
- BiGG MGDGD4DS1819Z1644Z7Z10Z13Z (Monogalatcosyldiacylglycerol 16-carbon delta4-desaturase (18:1(9Z)/16:4(4Z,7Z,10Z,13Z))): Reduced ferredoxin + 2 H2O H2O + Monogalactosyldiacylglycerol (1-(9Z)-octadecenoyl,2-(4Z,7Z,10Z,13Z)-hexadecatetraenoyl, 18:1(9Z)/16:4(4Z,7Z,10Z,13Z)) + 4 Nicotinamide adenine dinucleotide phosphate = Oxidized ferredoxin + Monogalactosyldiacylglycerol (1-(9Z)-octadecenoyl,2-(7Z,10Z,13Z)-hexadecatrienoyl, 18:1(9Z)/16:3(7Z,10Z,13Z)) + 4 Nicotinamide adenine dinucleotide phosphate - reduced + O2 O2
- ModelSEED rxn34968 (monogalatcosyldiacylglycerol 16-carbon delta4-desaturase (18:1(9Z)/16:4(4Z,7Z,10Z,13Z)); R_MGDGD4DS1819Z1644Z7Z10Z13Z): 4 NADPH + O2 + Oxidizedferredoxin + Monogalactosyldiacylglycerol (1-(9Z)-octadecenoyl,2-(7Z,10Z,13Z)-hexadecatrienoyl, 18:1(9Z)/16:3(7Z,10Z,13Z)) = 2 H2O + 4 NADP + Reducedferredoxin + Monogalactosyldiacylglycerol (1-(9Z)-octadecenoyl,2-(4Z,7Z,10Z,13Z)-hexadecatetraenoyl, 18:1(9Z)/16:4(4Z,7Z,10Z,13Z))
